Cell division protein kinase 9 (gene CDK9, UniProt P50750, HMDBP01360, locus 9q34.1); also called C-2K, Cell division cycle 2-like protein kinase 4, Cyclin-dependent kinase 9, Serine/threonine-protein kinase PITALRE

Organism: Homo sapiens
Type: enzyme
EC: 2.7.11.22, 2.7.11.23
Location: Nucleus
General function: Involved in protein kinase activity
Specific function: Member of the cyclin-dependent kinase pair (CDK9/cyclin- T) complex, also called positive transcription elongation factor b (P-TEFb), which facilitates the transition from abortive to production elongation by phosphorylating the CTD (C-terminal domain) of the large subunit of RNA polymerase II (RNAP II), SUPT5H and RDBP. The CDK9/cyclin-K complex has also a kinase activity toward CTD of RNAP II and can substitute for P-TEFb in vitro
Domains: Pkinase (PF00069)

Associated metabolites
Adenosine triphosphate; ADP

Gene Ontology
Function: protein serine/threonine kinase activity; protein kinase activity; nucleoside binding; binding; catalytic activity; transferase activity; transferase activity, transferring phosphorus-containing groups; kinase activity; purine nucleoside binding; adenyl ribonucleotide binding; atp binding; adenyl nucleotide binding
Process: protein amino acid phosphorylation; phosphate metabolic process; metabolic process; cellular metabolic process; phosphorus metabolic process; phosphorylation

References
PMID 15489334, PMID 18691976, PMID 19369195, PMID 15164053, PMID 17344846, PMID 10393184, PMID 17192257, PMID 8170997, PMID 7695608, PMID 10903437, PMID 9857195, PMID 10574912, PMID 10912001, PMID 10757782, PMID 11145967, PMID 11112772, PMID 11575923, PMID 12065898, PMID 11809800, PMID 12718890, PMID 15564463, PMID 14701750, PMID 17643375